Pathway figure: Therapeutic modalities and CNS translational constraints of cGAS–STING targeting
Paper: Mechanistic insights and therapeutic potential of targeting the cGAS–STING pathway in neurodegenerative diseases. Huilin Liu, et al. J Neuroinflammation. 2026;23(NA). PMC13317240, F6
Automatic matches of the figure's words to Homo sapiens gene names (unchecked): CGAS, ENPP1, TBK1

Caption: Therapeutic modalities and CNS translational constraints of cGAS–STING targeting. A Interventions are organized along the canonical cGAS–STING cascade by druggable nodes, including upstream DNA-stress control, cGAS catalytic inhibition, ENPP1 targeting, STING pocket antagonism or trafficking blockade, inhibition of palmitoylation-dependent signaling, and enhancement of termination pathways. Representative compounds or approaches are listed for each modality, and a delivery bar highlights enabling technologies for CNS exposure. B Major barriers to translation include blood–brain barrier penetration, disease-stage dependency, dose-limiting toxicities, risks of prolonged innate immune suppression, dependence on baseline neuroinflammatory state, and human STING allelic variation. C Conceptual intervention windows are aligned to disease progression rather than development phase. Early-stage strategies emphasize source control; mid-stage strategies prioritize pathway-node inhibition to dampen glial amplification; late-stage strategies focus on limiting propagation and restoring homeostasis. These stage-linked windows are intended as conceptual hypotheses rather than treatment recommendations, and should be interpreted as context- and biomarker-dependent.Abbreviations: BBB, blood–brain barrier; ENPP1, ectonucleotide pyrophosphatase/phosphodiesterase 1; ER, endoplasmic reticulum. Created with BioRender.com
